smc5 Xenopus involved in heart and brain development
GO-CAM causal activity model. Organism: Xenopus tropicalis.

Activities:
1. activity of smc5 [mutant phenotype: PMID 38203602]
   is causally upstream of, positive effect (+) heart development [mutant phenotype: PMID 38203602]
2. activity of smc5 [mutant phenotype: PMID 38203602]
   is causally upstream of, positive effect (+) brain development [mutant phenotype: PMID 38203602]

Gene products: smc5